A compound

Properties:
* Formula: C95H155N7O29P2
* Exact mass: 1920.0344
* Mol weight: 1921.22

Pathways:
* Vancomycin resistance (map01502)

Classification:
* Lipids > PR  Prenol lipids > PR03 Polyprenols > PR0303 Bactoprenol diphosphates

The compound described above: Undecaprenyl-diphospho-N-acetylmuramoyl-(N-acetylglucosamine)-L-alanyl-D-glutamyl-LL-2,6-diaminopimeloyl-D-alanyl-D-Lactate
KEGG compound C20881
Also called: Undecaprenyl-diphospho-N-acetylmuramoyl-(N-acetylglucosamine)-L-alanyl-gamma-D-glutamyl-LL-2,6-diaminopimeloyl-D-alanyl-D-Lactate

Cross-references:
* PubChem: 254741347
